Pathway figure: Schematic representation of the organization of basal ganglia regulating motor function and the effects dopamine (DA) depletion on N/OFQ expression and release
Paper: Nociceptin/Orphanin FQ Receptor Structure, Signaling, Ligands, Functions, and Interactions with Opioid Systems. Lawrence Toll, et al. Pharmacol Rev. 2016 Apr;68(2):419-457. PMC4813427, F7

Caption: Schematic representation of the organization of basal ganglia regulating motor function and the effects dopamine (DA) depletion on N/OFQ expression and release. DA neurons are represented in blue; glutamate (Glu) neurons in green; GABA neurons in red; color density indicates the relative levels of activity in each system with normal DA neuron function (Panel A, normal function), or after loss of a significant fraction of DA neurons (Panel B). GP, globus pallidus; N/OFQ, nociception/ orphanin FQ; SNc, substantia nigra compacta; SNr, substantia nigra reticulate; STN, subthalamic nucleus, Panel A. With DA neuron function intact, GABA release in the pallido-subthalamic neurons in the “indirect” striato-nigral pathway reduces Glu release from the subthalamic neurons that activate the GABAergic nigrothalamic pathway. With low release of GABA in the thalamus from this pathway, the thalamocortical glutamatergic neurons are active, increasing activity in motor cortex and maintaining normal motor function. N/OFQ levels and release in the SNr are relatively low under these conditions. Panel B. When nigrostriatal DA function is impaired (e.g., after 6-OHDA or MPTP treatment), activity in the subthalamic glutamatergic neurons to the SNr is increased, resulting in activation of the nigrothalamic GABA pathway and inhibition of thalamocortical neurons that facilitate normal motor function. After 6-OHDA or MPTP treatment, ppN/OFQ mRNA and N/OFQ levels and release in SNr are increased (, ); N/OFQ release in SNr is also increased by haloperidol treatment (). NOPr antagonists largely reverse the effects of DA depletion by 6-OHDA on GABA release in SNr and thalamus (, , ). Treatment with 6-OHDA also reduces NOPr mRNA expression in SNc (; ). Arrows indicate the direction of change in N/OFQ, GABA or Glu release after 6-OHDA or MPTP treatment.
